microRNA: hsa-miR-190b
Species: Homo sapiens
Database: DIANA-TarBase

Experimentally supported targets (72):
ABHD13, ACTN4, AFF1, AGPAT5, ATP23, BRD4, C5orf15, CASP2, CELF1, CHD9, COQ10B, CPEB3, CPSF6, DENND5B, DIP2C, DVL3, EIF1AD, EIF2AK2, ELAPOR2, FARSB, FAT1, FERRY3, FNDC3A, GDAP2, GLCCI1,
HEG1, HPS3, IKZF1, KLF6, KPNA5, LBR, LRRC1, MAP1B, MARCHF1, MINDY2, NEUROD1, NFKBIZ, NIFK, OAS3, PIK3AP1, PIK3C3, PIK3CB, POGLUT3, POLG, POLK, PPA1, PPTC7, RFK, RNMT, ROCK1,
RPP30, RTBDN, SEC31A, SERPINA1, SLC11A2, SNAP25, STRBP, TAOK1, THAP1, TMEM232, TMEM64, TNFSF10, TNRC6A, TTC39C, VPS13C, WDR7, WDR82, XRN1, ZNF12, ZNF264, ZNF284, ZNF850
